# (Gal)3 (GlcNAc)1 (Neu5Ac)2
KEGG glycan G05135

Properties:
  Mass: 1290.2
  Composition: (Gal)3 (GlcNAc)1 (Neu5Ac)2

Cross-references:
  CCSD
  GlyTouCan: G54471EH
  JCGGDB: JCGG-STR011445
